Energy metabolism support network linking OLs, astrocytes, and axons
Energy-Metabolic Imbalance of Oligodendrocytes in Multiple Sclerosis: Mechanisms, Network Coupling, and Advances in Metabolism-Targeted Therapies. Zhimian Zhang, et al. Biomedicines. 2025 Dec;13(12). PMC12731019, F2

Energy metabolism support network linking OLs, astrocytes, and axons. Glucose taken up by astrocytes is processed through glycolysis and other pathways (e.g., OXPHOS), yielding lactate and ketone bodies that are transported through the extracellular space (ECS) into OLs via monocarboxylate transporters (e.g., MCT1) or through gap junctions to fuel OL energy metabolism. In turn, OLs deliver lactate, ketone bodies, and lipids—acquired from the extracellular milieu, synthesized de novo, or supplied by astrocytes—to the myelin sheath, thereby providing metabolic support to axons. Arrows represent the direction of transfer of the relevant substances
